pDC
Organism: Homo sapiens
Source: CellTypist, cell type

Members (8):
CD207, IL3RA, LCNL1, LILRA4, LRRC26, PLD4, SCT, TRBV10-2